3-deoxy-D-manno-octulosonate biosynthesis in Bordetella pertussis (strain Tohama I / ATCC BAA-589 / NCTC 13251)

Class: Carbohydrate biosynthesis

Sub-pathway: 3-deoxy-D-manno-octulosonate from D-ribulose 5-phosphate
Step 2 of 3: 2-dehydro-3-deoxyphosphooctonate aldolase, gene kdsA (BP2388), UniProt Q7VW77, EC 2.5.1.55
  D-arabinose 5-phosphate + phosphoenolpyruvate + H2O = 3-deoxy-alpha-D-manno-2-octulosonate-8-phosphate + phosphate [RHEA:14053]
  Location: Cytoplasm
  Evidence for the pathway: by sequence model
